Lipoic acid metabolism in Escherichia coli
Subsystem of Escherichia coli str. B substr. BL21(DE3) (BioModels MODEL2408040002), a genome-scale metabolic model of Escherichia coli. It holds 1 reaction and 1 gene.
The model assigns no subsystems; reactions are grouped by the KEGG pathway of their KEGG reaction, so a group may be only a fragment of its pathway.

reaction | equation | compartment | EC | gene rule | PMID
LIPATPT: Lipoate-ATP adenylate transferase | ATP + Lipoate => Lipoyl-AMP + Diphosphate | cytosol | 2.7.7.63, 6.3.1.20 | lplA [ECD_04262] | -